3,4-dihydroxybenzoyl-[aryl-carrier protein] (cpd42991) in ModelSEED biochemistry

Formed in:
- ATP + Protocatechuate + holo-[aryl-carrier protein] <=> PPi + AMP + 3,4-dihydroxybenzoyl-[aryl-carrier protein] (rxn55260)
- 3,4-dihydroxybenzoate-adenylate + holo-[aryl-carrier protein] <=> AMP + H+ + 3,4-dihydroxybenzoyl-[aryl-carrier protein] (rxn55263)
Consumed in:
- N1-(3,4-dihydroxybenzoyl)-N8,N'8-citryl-bis(spermidine) + 3,4-dihydroxybenzoyl-[aryl-carrier protein] <=> H+ + petrobactin + holo-[aryl-carrier protein] (rxn55538)
- N8,N'8-citryl-bis(spermidine) + 3,4-dihydroxybenzoyl-[aryl-carrier protein] <=> H+ + N1-(3,4-dihydroxybenzoyl)-N8,N'8-citryl-bis(spermidine) + holo-[aryl-carrier protein] (rxn55586)
- N-citryl-spermidine + 3,4-dihydroxybenzoyl-[aryl-carrier protein] <=> H+ + 3,4-dihydroxybenzoate-spermidine-citrate + holo-[aryl-carrier protein] (rxn55587)